Automatic matches of the figure's words to Homo sapiens gene names (unchecked): PRKAB1, PRKAG1, PRKAB2, PRKAA2, PRKAA1, MAPK12, MAPK14, PRKAG2, PLCB3, PLCB2, MAPK13, PLCB4, PRKAG3, MAPK11, PLCB1

Caption: Signaling pathway mediating thrombin-induced NF-κB activation in endothelial cells. PAR-1 activation-induced ER store Ca2+ depletion via phospholipase Cβ (PLCβ) activates Ca2+ entry through TRPC channels to cause sustained increase in intracellular Ca2+ in endothelial cells. Ca2+ binding to CaM activates CaMKKβ, which in turn phosphorylates AMPKα (which is required for catalytic function of AMPK). Activated AMPK phosphorylates PKCδ at Thr505 to activate PKCδ, which in turn targets IKKβ to mediate NF-κB binding to nuclear DNA by inducing IκBα degradation. Both the activated AMPK and PKCδ can induce p65/RelA transactivation signaling via p38 MAP kinase.
Paper: Ca2+ Entry via TRPC Channels Is Necessary for Thrombin-induced  NF-κB Activation in Endothelial Cells through AMP-activated Protein  Kinase and Protein Kinase  Cδ. Angela M. Bair, et al. J Biol Chem. 2009 Jan 2;284(1):563-574. PMC2610508, FIGURE 7
Pathway figure: Signaling pathway mediating thrombin-induced NFKB  activation in endothelial cells
